alachlor
Magallana gigas, Comparative Toxicogenomics Database, MeSH C000188

Interactions in context:
- [alachlor co-treated with metolachlor co-treated with Atrazine co-treated with terbutylazine co-treated with Diuron co-treated with fosetyl-Al co-treated with Carbaryl co-treated with Glyphosate] results in increased activity of CAT protein (PMID 22012874)
- [alachlor co-treated with metolachlor co-treated with Atrazine co-treated with terbutylazine co-treated with Diuron co-treated with fosetyl-Al co-treated with Carbaryl co-treated with Glyphosate] results in increased activity of GLUL protein (PMID 22012874)

Effects on cell and tissue processes:
- [alachlor co-treated with metolachlor co-treated with Atrazine co-treated with terbutylazine co-treated with Diuron co-treated with fosetyl-Al co-treated with Carbaryl co-treated with Glyphosate] results in increased cellular response to DNA damage stimulus (PMID 22012874)
- [alachlor co-treated with metolachlor co-treated with Atrazine co-treated with terbutylazine co-treated with Diuron co-treated with fosetyl-Al co-treated with Carbaryl co-treated with Glyphosate] results in increased glutathione transferase activity (PMID 22012874)
